Caption: Pathway for the biosynthesis of long chain polyunsaturated fatty acids (LC-PUFAs) in microalgae.
Paper: Identification and Functional Characterization of Genes Encoding Omega-3 Polyunsaturated Fatty Acid Biosynthetic Activities from Unicellular Microalgae. Royah Vaezi, et al. Mar Drugs. 2013 Dec;11(12):5116-5129. PMC3877907, Figure 1
Pathway figure: Pathway for the biosynthesis of long chain polyunsaturated fatty acids (LC-PUFAs) in microalgae
